Brolamfetamine (INN)
KEGG drug D12707
Also called: DOB

[Properties]
Formula: C11H16BrNO2
Exact mass: 273.0364
Mol weight: 274.15

[Efficacy]
Appetite suppressant

[Targets]
HTR2
TAAR1

[Pathways of the targets]
Neuroactive ligand-receptor interaction (hsa04080)
Serotonergic synapse (hsa04726)

[Class]
Gastrointestinal agent
DG01705  Anoretic
DG01704  Phenethylamine anorexic

[Classification]
Drug groups > Gastrointestinal agent > DG01705  Anoretic > DG01704  Phenethylamine anorexic
Target-based classification of drugs > G Protein-coupled receptors > Rhodopsin family > Serotonin > HTR2
Target-based classification of drugs > G Protein-coupled receptors > Rhodopsin family > Trace amine > TAAR1
Narcotics and psychotropics in Japan [br08308.html] > Narcotics by Cabinet Order Article 1 (163 substances)

[Cross-references]
CAS: 64638-07-9
PubChem: 497621120
